Benzophenones
Homo sapiens, Comparative Toxicogenomics Database, MeSH D001577

Benzophenones results in decreased expression of mRNA:
- NQO1 (PMID 22021338)

Benzophenones results in decreased expression of protein:
- NQO1 (PMID 22021338)

Interactions in context:
- Benzophenones inhibits the reaction [Metribolone results in increased activity of AR protein] (PMID 18324785)

Effects on cell and tissue processes:
- Benzophenones affects regulation of blood pressure, in Cardiovascular System (PMID 30503318)
